Pathway: protein pupylation
Organism: Mycolicibacterium gilvum (strain PYR-GCK) (Mycobacterium gilvum (strain PYR-GCK))

Class: Protein modification

Member: Pup--protein ligase, gene pafA (Mflv_3089), UniProt A4TB47, EC 6.3.1.19
  ATP + [prokaryotic ubiquitin-like protein]-L-glutamate + [protein]-L-lysine = ADP + phosphate + N(6)-([prokaryotic ubiquitin-like protein]-gamma-L-glutamyl)-[protein]-L-lysine.
  Evidence for the pathway: by sequence model
